LRP5+FZD4
Organism: Homo sapiens

Ligands in cell-cell communication lists:
1. NDP (Norrin): listed by CellPhoneDB v5; ligand-receptor
2. WNT1 (Proto-oncogene Wnt-1): listed by CellPhoneDB v5; Signaling by WNT; ligand-receptor; PMID 24532711
3. WNT11 (Protein Wnt-11): listed by CellPhoneDB v5; Signaling by WNT; ligand-receptor; PMID 24532711
4. WNT16 (Protein Wnt-16): listed by CellPhoneDB v5; Signaling by WNT; ligand-receptor; PMID 24532711
5. WNT2 (Protein Wnt-2): listed by CellPhoneDB v5; Signaling by WNT; ligand-receptor; PMID 24032637
6. WNT2B (Protein Wnt-2b): listed by CellPhoneDB v5; Signaling by WNT; ligand-receptor; PMID 24032637
7. WNT3 (Proto-oncogene Wnt-3): listed by CellPhoneDB v5; Signaling by WNT; ligand-receptor; PMID 24532711
8. WNT3A (Protein Wnt-3a): listed by CellPhoneDB v5; Signaling by WNT; ligand-receptor; PMID 24532711
9. WNT4 (Protein Wnt-4): listed by CellPhoneDB v5; Signaling by WNT; ligand-receptor; PMID 24532711
10. WNT5A (Protein Wnt-5a): listed by CellPhoneDB v5; Signaling by WNT; ligand-receptor; PMID 24532711
11. WNT5B (Protein Wnt-5b): listed by CellPhoneDB v5; Signaling by WNT; ligand-receptor; PMID 24532711
12. WNT6 (Protein Wnt-6): listed by CellPhoneDB v5; Signaling by WNT; ligand-receptor; PMID 24532711
13. WNT7A (Protein Wnt-7a): listed by CellPhoneDB v5; Signaling by WNT; ligand-receptor; PMID 24532711
14. WNT7B (Protein Wnt-7b): listed by CellPhoneDB v5; Signaling by WNT; ligand-receptor; PMID 24032637
15. WNT8A (Protein Wnt-8a): listed by CellPhoneDB v5; Signaling by WNT; ligand-receptor; PMID 24532711
16. WNT8B (Protein Wnt-8b): listed by CellPhoneDB v5; Signaling by WNT; ligand-receptor; PMID 24532711
17. WNT9A (Protein Wnt-9a): listed by CellPhoneDB v5; Signaling by WNT; ligand-receptor; PMID 24532711
18. WNT9B (Protein Wnt-9b): listed by CellPhoneDB v5; Signaling by WNT; ligand-receptor; PMID 24532711